# AICDA (activation induced cytidine deaminase)

Organism: Homo sapiens
Source: PhosphoSitePlus regulatory sites

Modified sites with a known effect (3):
- S3 phosphorylation: _____MDsLLMNRRK | function: protein degradation | process: cell cycle regulation | PMID 26355458
- T27 phosphorylation: WAKGRREtYLCYVVK | domain APOBEC2 | function: enzymatic activity, inhibited; enzymatic activity, induced | note: class switch recombinaton | PMID 16387847; 21659520
- S38 phosphorylation: YVVKRRDsATSFSLD | domain APOBEC2 | function: enzymatic activity, induced | PMID 16387847

Protein type: EC 3.5.4.38; Hydrolase
UniProt: Q9GZX7
